Ligand: Ro 363
Type: synthetic organic

Targets:
- β1-adrenoceptor [ADRB1] (agonist, selective; pKi 7.8-8.0; human; PMID 9117106, 11907156)
- β1-adrenoceptor [ADRB1] (agonist, selective; pEC50 8.0-8.2; human; PMID 9117106)
- β2-adrenoceptor [ADRB2] (agonist, partial agonist; pKi 5.8-6.2; human; PMID 9117106, 11907156)
- β3-adrenoceptor [ADRB3] (agonist, partial agonist; pKi 4.5; human; PMID 9117106)